Asgr2 (MGI:MGI:88082)
Organism: Mus musculus
Type: Gene Ontology causal activity model

Annotated activities:
- Asgr2 acts causally upstream of or within regulation of protein stability [PMID 7961705]
- Asgr2 acts causally upstream of or within lipid homeostasis [PMID 7961705]
- Asgr2 acts causally upstream of or within glycoprotein metabolic process [PMID 7961705]